D-Glucose 6-sulfate (cpd01829) in ModelSEED biochemistry

formula C6H11O9S, charge -1, mass 259.0; SMILES O=S(=O)([O-])OC[C@H]1OC(O)[C@H](O)[C@@H](O)[C@@H]1O; InChIKey OKUVUONOJCDUJY-GASJEMHNSA-M

Synonyms: 6-O-sulfonato-D-glucopyranose

KEGG C02827; MetaCyc CPD-544; ChEBI 145427

Consumed in:
- H2O + D-Glucose 6-sulfate => D-Glucose + Sulfate + H+ (rxn00384, EC 3.1.6.3)
- H2O + D-Glucose 6-sulfate => Sulfate + H+ + beta-D-Glucose (rxn01170, EC 3.1.6.3)
- H2O + D-Glucose 6-sulfate => Sulfate + H+ + alpha-D-Glucose (rxn15050, EC 3.1.6.3)
- NADP + D-Glucose 6-sulfate <=> NADPH + H+ + 6-sulfo-D-glucono-1,5-lactone (rxn55191)